Relations of Homo sapiens RPL26 in Comparative Toxicogenomics Database, through Pathway Commons
Gene-to-gene relations here were derived automatically, often by joining two papers through a shared chemical. They need not mean that one gene acts on the other.

RPL26 has its expression controlled by FGF2 [PMID 37664457].
RPL26 has its state changed by AQP7 [PMID 11972053, 32406909]; AQP9 [PMID 11972053, 19341753, 32406909]; AS3MT [PMID 28537708, 32406909]; CTSL [PMID 23968587, 32406909]; GSTO1 [PMID 16930657, 32406909]; OGA; PNP [PMID 12928150, 19248796, 32406909]; SLCO1B1 [PMID 16479312, 32406909].
RPL26 is affected by 4,4'-sulfonyldiphenol [PMID 34186270]; Arsenic Trioxide [PMID 20458559, 25258189]; Bisphenol B [PMID 34186270]; FR900359 [PMID 37730182]; N(alpha)-methyl-L-tryptophan [PMID 31054353]; arsenite(3-) [PMID 32406909]; azoxystrobin [PMID 33512557]; bisphenol A [PMID 30903817, 34186270]; bisphenol F [PMID 34186270]; bortezomib [PMID 20977926]; butan-1-ol [PMID 29432896]; cadmium dichloride [PMID 18261755]; chloropicrin [PMID 26352163]; coumarin [PMID 35688186]; deguelin [PMID 33512557]; dicrotophos [PMID 28302478]; enzyme inhibitor [PMID 23301498]; hydralazine [PMID 17183730]; ivermectin [PMID 32959892]; lead(0) [PMID 28903495]; methotrexate [PMID 17400583]; ozone [PMID 35430440]; picoxystrobin [PMID 33512557]; pyrimidifen [PMID 33512557]; ribonucleotide.
RPL26 is affected by rotenone [PMID 33512557]; sodium arsenite [PMID 30528433]; sunitinib [PMID 31533062]; tebufenpyrad [PMID 33512557]; temozolomide [PMID 31758290]; valproic acid [PMID 17183730, 23527032].
RPL26 is in a complex with G3BP1.